HUG1 (SGD:S000007472)
Organism: Saccharomyces cerevisiae S288C
Type: Gene Ontology causal activity model

Annotated activities:
- HUG1 acts in DNA damage checkpoint signaling [mutant phenotype: PMID 10490641]
- HUG1 acts in DNA damage response [mutant phenotype: PMID 10490641]
- HUG1 has ribonucleoside-diphosphate reductase inhibitor activity [genetic interaction: PMID 25378334]
Other statements:
- HUG1 (located in cytoplasm) [high throughput direct assay: PMID 14562095]